# Atf4 (activating transcription factor 4)

Organism: Mus musculus
Source: TRRUST v2
Content: regulatory links found by sentence-based text mining and checked by hand

Activated targets (7):
- Cdkn1a (cyclin dependent kinase inhibitor 1A): PMID 12611881
- Cdkn1b (cyclin dependent kinase inhibitor 1B): PMID 12611881
- Ddr2 (discoidin domain receptor family, member 2): PMID 20564243
- Fgf15 (fibroblast growth factor 15): PMID 23205607
- Hspa5 (heat shock protein family A (Hsp70) member 5): PMID 12871976
- Il6 (interleukin 6): PMID 23990363
- Sphk2 (sphingosine kinase 2): PMID 25808625

Targets, direction not stated (6):
- Bglap3 (bone gamma-carboxyglutamate protein 3): PMID 21866569
- Mir106b (microRNA 106b): PMID 22739985
- Ihh (Indian hedgehog): PMID 19906842
- Fgf2 (fibroblast growth factor 2): PMID 22378151
- Trib3 (tribbles pseudokinase 3): PMID 20592469
- Mcm7 (minichromosome maintenance complex component 7): PMID 22739985
